Cavin3 (MGI:MGI:1923422)
Organism: Mus musculus
Type: Gene Ontology causal activity model

Annotated activities:
- Cavin3 acts causally upstream of or within negative regulation of fermentation [mutant phenotype: PMID 24069528]
- Cavin3 acts causally upstream of or within positive regulation of ERK1 and ERK2 cascade [mutant phenotype: PMID 24069528]
- Cavin3 acts causally upstream of or within cortical actin cytoskeleton organization [mutant phenotype: PMID 24069528]
- Cavin3 acts causally upstream of or within negative regulation of phosphatidylinositol 3-kinase/protein kinase B signal transduction [mutant phenotype: PMID 24069528]
Other statements:
- Cavin3 (located in caveola) [sequence orthology: PMID 24013648]
- Cavin3 (part of protein-containing complex) [sequence orthology: PMID 24013648]